CGSSp9BS68_06035 regulon
Streptococcus pneumoniae SP9-BS68, Abasy Atlas

Targets (10):
- CGSSp9BS68_11967, SpoJ protein
- CGSSp9BS68_02663, competence factor transporting ATP-binding/permease protein ComA
- CGSSp9BS68_00917, sugar ABC transporter, permease protein
- dnaA, chromosomal replication initiation protein
- CGSSp9BS68_08162, transcriptional regulator, putative
- CGSSp9BS68_08157, cell wall surface anchor family protein
- CGSSp9BS68_10975, hypothetical protein
- CGSSp9BS68_10990, glycosyl hydrolase-related protein
- CGSSp9BS68_10980, hypothetical protein
- CGSSp9BS68_10985, ROK family protein
